Reaction: NAD+ + alpha-3-Hydroxyhexobarbital <-> NADH + H+ + 3-Oxohexobarbital (SABIO-RK)
MetaNetX Reaction: MNXR130960

Rattus norvegicus: 3(or 17)beta-hydroxysteroid dehydrogenase (EC 1.1.1.51), Akr1c12 (Q2MHD9). Source: Molecular cloning of a novel type of rat cytoplasmic 17beta-hydroxysteroid dehydrogenase distinct from the type 5 isozyme (PMID 16788056).
  alpha-3-Hydroxyhexobarbital + NAD+ => NADH + 3-Oxohexobarbital + H+; tissue liver; rate law Michaelis-Menten; recombinant; pH 7.4, 25 °C; kcat/Km(alpha-3-Hydroxyhexobarbital) 666.7 M^-1 s^-1, kcat 0.2833 s^-1, concentration(NAD+) 0.001 M, Km(alpha-3-Hydroxyhexobarbital) 0.00042 M